MNXR195568: reaction in the MetaNetX namespace

Reaction: dihomocitrate = cis-(homo)2aconitate + H2O
Mass and charge balanced.
Compounds:
- dihomocitrate (MNXM1369582; metacycM:CPD-152), C8H9O7, charge -3, SMILES O=C([O-])CCC[C@](O)(CC(=O)[O-])C(=O)[O-]
- cis-(homo)2aconitate (MNXM5672; chebi:72710), C8H7O6, charge -3, SMILES O=C([O-])/C=C(/CCCC(=O)[O-])C(=O)[O-]
- H2O (WATER; mnx:WATER), H2O, charge 0, SMILES [H]O[H]

The same reaction in each source database:
- MetaCyc R212-RXN: dihomocitrate => cis-dihomoaconitate + H2O
